BGN: innate immunity interactions
Curated in InnateDB. Organism: Homo sapiens.

- Cleavage reaction involving CMA1 and BGN (protein cleavage; CMA1 as enzyme, BGN as enzyme target). protease assay, PMID 24257755
- Complex of 3 interactors (physical association). solid phase assay, PMID 12387878; surface plasmon resonance, PMID 12387878